Congenital hypofibrinogenemia
Organism: Homo sapiens
Source: DisGeNet, disease

Members (4):
1. ABCB11, FGA, FGB, FGG